MNXR169071: reaction in the MetaNetX namespace

Reaction: D-ribitol 1-phosphate + H2O = ribitol + phosphate
Mass and charge balanced.
Compounds:
- D-ribitol 1-phosphate (MNXM163349; chebi:87817), C5H11O8P, charge -2, SMILES O=P([O-])([O-])OC[C@H](O)[C@H](O)[C@H](O)CO
- H2O (WATER; mnx:WATER), H2O, charge 0, SMILES [H]O[H]
- ribitol (MNXM1820; chebi:15963), C5H12O5, charge 0, SMILES OC[C@@H](O)[C@@H](O)[C@@H](O)CO
- phosphate (MNXM9; chebi:43474), HO4P, charge -2, SMILES [H]OP(=O)([O-])[O-]

The same reaction in each source database:
- Rhea 47652: D-ribitol 1-phosphate + H2O = ribitol + phosphate
